Organism: Phenylobacterium zucineum HLK1
Source: RegPrecise 3
Regulator type: Transcription factor
Regulation mode: repressor
Size: 8 genes in 2 operons
Method: comparative genomics reconstruction; positions are relative to the first gene's start codon

Regulated operons:
- PHZ_c2158. Site: CGATGTAATCGATTACACGT at -40 (score 5.4). Genes: PHZ_c2158: Transcriptional regulator, LacI family.
- PHZ_c2157-PHZ_c2156-PHZ_c2155-PHZ_c2154-PHZ_c2153-PHZ_c2152-PHZ_c2151. Site: ACGTGTAATCGATTACATCG at -67 (score 5.4). Genes: PHZ_c2157: nucleoside:H symporter; PHZ_c2156: Sugar phosphate isomerases/epimerases; PHZ_c2155: Oxidoreductase (EC 1.1.1.-); PHZ_c2154: Sugar phosphate isomerases/epimerases; PHZ_c2153: Glucose-methanol-choline (GMC) oxidoreductase:NAD binding site; PHZ_c2152: hypothetical protein; PHZ_c2151: hypothetical protein.

Regulon: CC1627 regulon
Biological process: Sugar utilization
Regulator family: LacI
Regulator locus tag: PHZ_c2158
Regulog: CC1627 - Caulobacterales
